FUT9 (HGNC:4020)
GO-CAM causal activity model. Organism: Homo sapiens.
Gene products: FUT9

Activities:
1. alpha-(1->3)-fucosyltransferase activity, enabled by FUT9 [PMID 18395013]
   occurs in: trans-Golgi network [PMID 18395013]
   part of: oligosaccharide biosynthetic process [PMID 18395013]